Endomembrane Protein-Translocon (EMPT) Superfamily (Transporter Classification Database)

Several of the constituents of this superfamily are shared between families 3.A.16 and 3.A.25. Some of the other constituents are shared with other families (e.g., 1.C.105). Bolte, K., N. Gruenheit, G. Felsner, M.S. Sommer, U.G. Maier, and F. Hempel. (2011). Making new out of old: recycling and modification of an ancient protein translocation system during eukaryotic evolution. Mechanistic comparison and phylogenetic analysis of ERAD, SELMA and the peroxisomal importomer. Bioessays 33: 368-376.